MON2 (Homo sapiens): relations recorded in Comparative Toxicogenomics Database
Pathway Commons computed the links between genes from records about chemicals. Many just mean that two genes share a chemical or a treatment in the cited papers.

MON2 is affected by (-)-epigallocatechin 3-gallate [PMID 22079256]; 2,4-dibromophenyl 2,4,6-tribromophenyl ether [PMID 31675489]; 3,3',5,5'-tetrabromobisphenol A [PMID 31675489]; 4,4'-sulfonyldiphenol [PMID 31601247]; Arsenic [PMID 21291286]; CGP 52608 [PMID 28238834]; FR900359 [PMID 37730182]; Resveratrol [PMID 23557933]; Selenium [PMID 19244175]; Vitamin E [PMID 19244175]; acrolein [PMID 32699268]; alpha-pinene [PMID 32699268]; aristolochic acid A [PMID 33212167]; bisphenol A [PMID 31675489]; butanal [PMID 26079696]; cadmium atom [PMID 35301059]; caffeine [PMID 35688186]; clorgyline [PMID 19691856]; decabromodiphenyl ether [PMID 31675489]; endosulfan [PMID 26615145, 28108160]; ethyl methanesulfonate [PMID 23649840]; folic acid [PMID 21867686]; formaldehyde [PMID 23649840]; gallic acid [PMID 34408198]; ivermectin [PMID 32959892].
MON2 is affected by methyl methanesulfonate [PMID 23649840]; methylparaben [PMID 31745603]; nickel atom [PMID 24768652, 25583101]; ozone [PMID 32699268]; pentanal [PMID 26079696]; perfluorooctane-1-sulfonic acid [PMID 27153767]; potassium chromate [PMID 22079256]; progesterone [PMID 18070364]; thapsigargin [PMID 22378314]; titanium dioxide [PMID 34973136]; tunicamycin [PMID 22378314]; volatile organic compound [PMID 32699268]; zoledronic acid [PMID 28871336].
MON2 is in a complex with RORA.